Organism: Streptococcus equi subsp. zooepidemicus (strain MGCS10565)

Member: D-alanyl carrier protein, gene dltC (Sez_1269), UniProt B4U3P0
  Location: Cytoplasm
  Function: Carrier protein involved in the D-alanylation of lipoteichoic acid (LTA). The loading of thioester-linked D-alanine onto DltC is catalyzed by D-alanine--D-alanyl carrier protein ligase DltA. The DltC-carried D-alanyl group is further transferred to cell membrane phosphatidylglycerol (PG) by forming an ester bond, probably catalyzed by DltD. D-alanylation of LTA plays an important role in modulating the properties of the cell wall in Gram-positive bacteria, influencing the net charge of the cell wall.
  Evidence for the pathway: by sequence model

Pathway: lipoteichoic acid biosynthesis (cell wall biogenesis) in Streptococcus equi subsp. zooepidemicus (strain MGCS10565).
